HexR regulon
Aeromonas salmonicida subsp. salmonicida A449, RegPrecise 3

Biological process: Central carbohydrate metabolism
Effector: 2-keto-3-deoxy-6-phosphogluconate
Regulator family: RpiR
Regulator locus tag: ASA_1322
Regulog: HexR - Psychromonadaceae/Aeromonadales
Regulator type: Transcription factor
Regulation mode: repressor (activator)
Size: 30 genes in 18 operons
Method: comparative genomics reconstruction; positions are relative to the first gene's start codon

Regulated operons:
Operon pntA-pntB
  Site: TTGTAATAAAACTCCAA at -195 (score 5)
  pntA (ASA_0236): NAD(P) transhydrogenase alpha subunit (EC 1.6.1.2)
  pntB (ASA_0237): NAD(P) transhydrogenase subunit beta (EC 1.6.1.2)
Operon ldhA
  Site: TTGTAATTTAACTACAT at -39 (score 5.3)
  ldhA (ASA_0168): D-lactate dehydrogenase (EC 1.1.1.28)
Operon ptsH-ptsI-crr
  Site: TCGTTACTTTACAACAT at -97 (score 4.3)
  ptsH (ASA_3060): Phosphocarrier protein of PTS system
  ptsI (ASA_3061): Phosphoenolpyruvate-protein phosphotransferase of PTS system (EC 2.7.3.9)
  crr (ASA_3062): PTS system, glucose-specific IIA component (EC 2.7.1.69)
Operon ppc
  Site: TTGTAATCACACAACAA at -76 (score 4.4)
  ppc (ASA_0576): Phosphoenolpyruvate carboxylase (EC 4.1.1.31)
Operon mglB-mglA-mglC
  Site: TTATTGCTATGTAACAG at -149 (score 4)
  mglB (ASA_0214): Galactose/methyl galactoside ABC transport system, D-galactose-binding periplasmic protein MglB (TC 3.A.1.2.3)
  mglA (ASA_0215): Galactose/methyl galactoside ABC transport system, ATP-binding protein MglA (EC 3.6.3.17)
  mglC (ASA_0216): Galactoside transport system permease protein mglC (TC 3.A.1.2.3)
Operon aceB-aceA
  Site: TTGTAATTTTATTACGT at -314 (score 4.8)
  aceB (ASA_1515): Malate synthase (EC 2.3.3.9)
  aceA (ASA_1514): Isocitrate lyase (EC 4.1.3.1)
Operon gltB-gltD
  Site: TGGTAAAATTACTACAA at -265 (score 4.4)
  gltB (ASA_1667): Glutamate synthase [NADPH] large chain (EC 1.4.1.13)
  gltD (ASA_1666): Glutamate synthase [NADPH] small chain (EC 1.4.1.13)
Operon pflA
  Site: ATGTAATAAAATCACGG at -42 (score 4.1)
  pflA (ASA_2671): Pyruvate formate-lyase activating enzyme (EC 1.97.1.4)
Operon focA-pflB
  Site: TTGTAGTAAAATTACAT at -106 (score 5.2)
  focA (ASA_2351): Formate efflux transporter (TC 2.A.44 family)
  pflB (ASA_2352): Pyruvate formate-lyase (EC 2.3.1.54)
Operon glpT
  Site: TTGTAATAAAACTGCAA at -151 (score 4.9)
  glpT (ASA_2708): Glycerol-3-phosphate transporter
Operon glk
  Sites: TTGTAATTTAGCTTCAG at -331 (score 4.8); ATGTTGCAAAGCAACAA at -148 (score 4.6)
  glk (ASA_1323): Glucokinase (EC 2.7.1.2)
Operon pykA
  Site: TTGTAATTTAGTAACAG at -110 (score 5.1)
  pykA (ASA_1321): Pyruvate kinase (EC 2.7.1.40)
Operon hexR
  Sites: TTGTTGCTTTGCAACAT at -215 (score 4.6); CTGAAGCTAAATTACAA at -32 (score 4.8)
  hexR (ASA_1322): Central carbohydrate metabolism transcription regulator HexR, RpiR family
Operon ackA-pta
  Site: TTGTTATTTTTCAACAA at -219 (score 4.7)
  ackA (ASA_3401): Acetate kinase (EC 2.7.2.1)
  pta (ASA_3402): Phosphate acetyltransferase (EC 2.3.1.8)
Operon eno
  Site: TTGTTGTTTTTTTACGA at -34 (score 4.4)
  eno (ASA_3475): Enolase (EC 4.2.1.11)
Operon gapA-aldE
  Site: TTCTAGTAAATTTACAA at -58 (score 4.3)
  gapA (ASA_0759): NAD-dependent glyceraldehyde-3-phosphate dehydrogenase (EC 1.2.1.12)
  aldE (ASA_0758): Aldose 1-epimerase
Operon mtlA-mtlD-mtlR
  Site: ATGTAGCCAAACTACAG at -221 (score 4.4)
  mtlA (ASA_3757): PTS system, mannitol-specific IIC component (EC 2.7.1.69) / PTS system, mannitol-specific IIB component (EC 2.7.1.69) / PTS system, mannitol-specific IIA component (EC 2.7.1.69)
  mtlD (ASA_3756): Mannitol-1-phosphate 5-dehydrogenase (EC 1.1.1.17)
  mtlR (ASA_3755): Mannitol operon repressor
Operon tal
  Sites: ACGTAATAAAATTTCAA at -387 (score 4.4); TTGTAATTTTATTTCAG at -97 (score 4.8)
  tal (ASA_1186): Transaldolase (EC 2.2.1.2)
